(13Z,16Z,19Z,22Z)-Octacosatetraenoyl-CoA
KEGG compound C21963

Properties
* Formula: C49H82N7O17P3S
* Exact mass: 1165.4701
* Mol weight: 1166.20

Pathways
* Biosynthesis of unsaturated fatty acids (map01040)
* Fatty acid metabolism (map01212)

Classification
* Lipids > FA  Fatty acyls > FA07 Fatty esters > FA0705 Fatty acyl CoAs

Cross-references
* PubChem: 376218996
